C14-ceramide transport activity of CERT1 (Human)
Organism: Homo sapiens
Type: Gene Ontology causal activity model

Activities:
1. protein-membrane adaptor activity, enabled by VAPA [direct assay: PMID 34688657]
   occurs in: endoplasmic reticulum-trans-Golgi network membrane contact site [PMID 34688657]
   part of: ER to Golgi ceramide transport [PMID 34688657]
   directly positively regulates (+) step 2 (CERT1 ceramide transfer activity) [direct assay: PMID 34688657]
2. ceramide transfer activity, enabled by CERT1 [direct assay: PMID 15596449]
   N-tetradecanoylsphingosine (located in cytoplasmic side of endoplasmic reticulum membrane) => N-tetradecanoylsphingosine (located in cytoplasmic side of Golgi membrane (part of Golgi trans cisterna membrane)) [PMID 15596449]
   occurs in: endoplasmic reticulum-trans-Golgi network membrane contact site [PMID 15596449]
   part of: ER to Golgi ceramide transport (part of sphingomyelin biosynthetic process) [PMID 15596449]

Gene products: CERT1, VAPA